Organism: Marinomonas sp. (strain MWYL1)

Sub-pathway: 5-amino-6-(D-ribitylamino)uracil from GTP
Step 1 of 4: GTP cyclohydrolase-2, gene ribA (Mmwyl1_2026), UniProt A6VWW9, EC 3.5.4.25
  GTP + 4 H2O = 2,5-diamino-6-hydroxy-4-(5-phosphoribosylamino)-pyrimidine + formate + 2 phosphate + 3 H(+) [RHEA:23704]
  Cofactors: Zn(2+)
  Evidence for the pathway: by sequence model

Pathway: riboflavin biosynthesis (cofactor biosynthesis) in Marinomonas sp. (strain MWYL1).
